L-histidine biosynthesis in Desulforamulus reducens (strain ATCC BAA-1160 / DSM 100696 / MI-1) (Desulfotomaculum reducens)

Class: Amino-acid biosynthesis

Sub-pathway: L-histidine from 5-phospho-alpha-D-ribose 1-diphosphate
Step 1 of 9: ATP phosphoribosyltransferase regulatory subunit, gene hisZ (Dred_2359), UniProt A4J716
  Location: Cytoplasm
  Function: Required for the first step of histidine biosynthesis. May allow the feedback regulation of ATP phosphoribosyltransferase activity by histidine.
  Evidence for the pathway: by sequence model
Step 4 of 9: 1-(5-phosphoribosyl)-5-[(5-phosphoribosylamino)methylideneamino] imidazole-4-carboxamide isomerase, gene hisA (Dred_2351), UniProt A4J708, EC 5.3.1.16
  1-(5-phospho-beta-D-ribosyl)-5-[(5-phospho-beta-D-ribosylamino)methylideneamino]imidazole-4-carboxamide = 5-[(5-phospho-1-deoxy-D-ribulos-1-ylimino)methylamino]-1-(5-phospho-beta-D-ribosyl)imidazole-4-carboxamide [RHEA:15469]
  Location: Cytoplasm
  Evidence for the pathway: by sequence model
Step 5 of 9: Imidazole glycerol phosphate synthase subunit HisF, gene hisF (Dred_2350), UniProt A4J707, EC 4.3.2.10
  5-[(5-phospho-1-deoxy-D-ribulos-1-ylimino)methylamino]-1-(5-phospho-beta-D-ribosyl)imidazole-4-carboxamide + L-glutamine = D-erythro-1-(imidazol-4-yl)glycerol 3-phosphate + 5-amino-1-(5-phospho-beta-D-ribosyl)imidazole-4-carboxamide + L-glutamate + H(+) [RHEA:24793]
  Location: Cytoplasm
  Function: IGPS catalyzes the conversion of PRFAR and glutamine to IGP, AICAR and glutamate. The HisF subunit catalyzes the cyclization activity that produces IGP and AICAR from PRFAR using the ammonia provided by the HisH subunit.
  Evidence for the pathway: by sequence model
Step 6 of 9: Imidazoleglycerol-phosphate dehydratase, gene hisB (Dred_2353), UniProt A4J710, EC 4.2.1.19
  D-erythro-1-(imidazol-4-yl)glycerol 3-phosphate = 3-(imidazol-4-yl)-2-oxopropyl phosphate + H2O [RHEA:11040]
  Location: Cytoplasm
  Evidence for the pathway: by sequence model
